PKF115-584
Homo sapiens, Comparative Toxicogenomics Database, MeSH C538949

PKF115-584 results in increased expression of mRNA:
- BCL9, BIRC5, BTRC, CDKN1A, CTNNB1, DVL2, FRAT1, FZD1, FZD2, GAST, GSK3B, ID2, PTEN, TCF4, VEGFA (PMID 17452641)

PKF115-584 affects the expression of mRNA:
- AXIN2, CCN4, CDH1, CDKN2A, CRISP1, CRISP2, EN2, FN1, FRAT2, GJA1, MITF, WNT2B (PMID 17452641)

PKF115-584 results in decreased expression of mRNA:
- AXIN1, BAG2, CCND1, CCND2, CD44, DVL1, HGF, MYB, MYC (PMID 17452641)

PKF115-584 results in decreased expression of protein:
- BIRC5, CTNNB1 (PMID 19067737)
- CCND1, MYC (PMID 14749129)

PKF115-584 results in increased cleavage of protein:
- CASP3, CASP8, CASP9, PARP1 (PMID 17452641)

PKF115-584 results in increased expression of protein:
- PTEN (PMID 17452641)

Interactions in context:
- PKF115-584 promotes the reaction [ALKBH5 protein promotes the reaction [[Oxygen deficiency co-treated with Oxygen] results in decreased expression of VIM protein]] (PMID 34995009)
- PKF115-584 promotes the reaction [ALKBH5 protein promotes the reaction [[Oxygen deficiency co-treated with Oxygen] results in increased expression of CDH1 protein]] (PMID 34995009)
- PKF115-584 promotes the reaction [ALKBH5 protein promotes the reaction [[Oxygen deficiency co-treated with Oxygen] results in increased expression of ENG protein]] (PMID 34995009)
- PKF115-584 inhibits the reaction [CTNNB1 protein binds to APC protein] (PMID 14749129)
- PKF115-584 inhibits the reaction [CTNNB1 protein binds to TCF4 protein] (PMID 14749129, 18544621)

Effects on cell and tissue processes:
- PKF115-584 results in increased apoptotic process, in Adrenal Glands, Cell Line, Tumor (PMID 18544621)
- PKF115-584 results in increased cell death, in Myeloid Cells, Cell Line, Tumor (PMID 19067737)
- PKF115-584 results in increased cell death, in HL-60 Cells (PMID 19067737)
- PKF115-584 results in increased cell death, in Myeloid Cells, Tumor Cells, Cultured (PMID 19067737)
- PKF115-584 inhibits the reaction [IL6 protein results in increased cell population proliferation], in Myeloid Cells, Cell Line, Tumor (PMID 17452641)
- PKF115-584 inhibits the reaction [WNT3A protein results in increased cell population proliferation], in Myeloid Cells, Cell Line, Tumor (PMID 17452641)
- PKF115-584 results in decreased cell population proliferation, in Adrenal Glands, Cell Line, Tumor (PMID 18544621)
- PKF115-584 results in decreased cell population proliferation, in Myeloid Cells, Cell Line, Tumor (PMID 17452641)
- Bortezomib promotes the reaction [PKF115-584 results in decreased cellular metabolic process], in Myeloid Cells, Cell Line, Tumor (PMID 17452641)
- Dexamethasone promotes the reaction [PKF115-584 results in decreased cellular metabolic process], in Myeloid Cells, Cell Line, Tumor (PMID 17452641)
- PKF115-584 results in decreased cellular metabolic process, in Myeloid Cells, Cell Line, Tumor (PMID 17452641, 19067737)
- PKF115-584 results in decreased cellular metabolic process, in HL-60 Cells (PMID 19067737)
- PKF115-584 results in decreased cellular metabolic process, in Myeloid Cells, Tumor Cells, Cultured (PMID 19067737)
- PKF115-584 results in decreased cellular metabolic process, in HCT116 Cells (PMID 14749129)
- PKF115-584 results in decreased cellular metabolic process, in HT29 Cells (PMID 14749129)
- PKF115-584 results in decreased cellular metabolic process, in PC-3 Cells (PMID 14749129)
- PKF115-584 results in decreased cellular metabolic process, in Prostate, Cell Line, Tumor (PMID 14749129)
- PKF115-584 results in increased cellular response to DNA damage stimulus, in Myeloid Cells, Cell Line, Tumor (PMID 19067737)
- PKF115-584 results in increased cellular response to DNA damage stimulus, in HL-60 Cells (PMID 19067737)
- PKF115-584 results in increased cellular response to DNA damage stimulus, in Myeloid Cells, Tumor Cells, Cultured (PMID 19067737)
- PKF115-584 results in increased cysteine-type endopeptidase activity, in HL-60 Cells (PMID 19067737)
- [PKF115-584 affects mitotic cell cycle process] which affects G0 to G1 transition, in Adrenal Glands, Cell Line, Tumor (PMID 18544621)
- [PKF115-584 affects mitotic cell cycle process] which results in increased G0 to G1 transition, in Myeloid Cells, Cell Line, Tumor (PMID 17452641)
- PKF115-584 promotes the reaction [ALKBH5 protein promotes the reaction [[Oxygen deficiency co-treated with Oxygen] results in increased lipid oxidation]], in Trophoblasts, Cell Line, Transformed (PMID 34995009)
- PKF115-584 promotes the reaction [ALKBH5 protein promotes the reaction [[[Oxygen deficiency co-treated with Oxygen] results in increased lipid oxidation] which results in increased abundance of Malondialdehyde]], in Trophoblasts, Cell Line, Transformed (PMID 34995009)
- PKF115-584 affects mitotic cell cycle process, in Adrenal Glands, Cell Line, Tumor (PMID 18544621)
- PKF115-584 affects mitotic cell cycle process, in Myeloid Cells, Cell Line, Tumor (PMID 17452641)
- [PKF115-584 affects mitotic cell cycle process] which results in decreased mitotic S phase, in Adrenal Glands, Cell Line, Tumor (PMID 18544621)
- [PKF115-584 affects mitotic cell cycle process] which results in decreased mitotic S phase, in Myeloid Cells, Cell Line, Tumor (PMID 17452641)
- PKF115-584 results in increased negative regulation of canonical Wnt signaling pathway, in Trophoblasts, Cell Line, Transformed (PMID 34995009)
- PKF115-584 promotes the reaction [ALKBH5 protein promotes the reaction [[Oxygen deficiency co-treated with Oxygen] results in increased negative regulation of cell migration]], in Trophoblasts, Cell Line, Transformed (PMID 34995009)
- PKF115-584 promotes the reaction [ALKBH5 protein promotes the reaction [[Oxygen deficiency co-treated with Oxygen] results in increased negative regulation of cell population proliferation]], in Trophoblasts, Cell Line, Transformed (PMID 34995009)
- PKF115-584 promotes the reaction [ALKBH5 protein promotes the reaction [[Oxygen deficiency co-treated with Oxygen] results in increased negative regulation of superoxide dismutase activity]], in Trophoblasts, Cell Line, Transformed (PMID 34995009)
- PKF115-584 promotes the reaction [ALKBH5 protein promotes the reaction [[Oxygen deficiency co-treated with Oxygen] results in increased positive regulation of apoptotic process]], in Trophoblasts, Cell Line, Transformed (PMID 34995009)
